Reaction: a (4S)-4-methyl-3-oxohhexanoyl-[acp] (MNXM1133893) + CO2 (MNXM13) + CoA (MNXM727276) = (2S)-2-methylbutanoyl-CoA (MNXM1364163) + H(+) (MNXM1) + a malonyl-[acp] (MNXM731939)
Mass and charge balanced.
Compounds:
- a (4S)-4-methyl-3-oxohhexanoyl-[acp] (MNXM1133893; metacycM:4-Methyl-3-Oxohexanoyl-ACP), C21H35N3O10PS*2, charge -1, SMILES [*]N[C@@H](COP(=O)([O-])OCC(C)(C)[C@@H](O)C(=O)NCCC(=O)NCCSC(=O)CC(=O)[C@@H](C)CC)C([*])=O
- CO2 (MNXM13; chebi:16526), CO2, charge 0, SMILES O=C=O
- CoA (MNXM727276; chebi:57287), C21H32N7O16P3S, charge -4, SMILES CC(C)(COP(=O)([O-])OP(=O)([O-])OC[C@H]1O[C@@H](N2C=NC3=C2N=CN=C3N)[C@H](O)[C@@H]1OP(=O)([O-])[O-])[C@@H](O)C(=O)NCCC(=O)NCCS
- (2S)-2-methylbutanoyl-CoA (MNXM1364163; chebi:88166), C26H40N7O17P3S, charge -4, SMILES CC[C@H](C)C(=O)SCCNC(=O)CCNC(=O)[C@H](O)C(C)(C)COP(=O)([O-])OP(=O)([O-])OC[C@H]1O[C@@H](N2C=NC3=C2N=CN=C3N)[C@H](O)[C@@H]1OP(=O)([O-])[O-]
- H(+) (MNXM1; mnx:PROTON), H, charge 1, SMILES [H+]
- a malonyl-[acp] (MNXM731939; metacycM:MALONYL-ACP), C17H26N3O11PS*2, charge -2, SMILES [*]N[C@@H](COP(=O)([O-])OCC(C)(C)[C@@H](O)C(=O)NCCC(=O)NCCSC(=O)CC(=O)[O-])C([*])=O

The same reaction in each source database:
- MetaCyc: (2S)-2-methylbutanoyl-CoA + a malonyl-[acp] + H+ => a (4S)-4-methyl-3-oxohhexanoyl-[acp] + coenzyme A + CO2

Names: branched-chain beta-ketoacyl-[acyl-carrier-protein] synthase
EC numbers: 2.3.1.300 (branched-chain beta-ketoacyl-[acyl-carrier-protein] synthase)
Source identifiers: MetaCyc RXN-21612
MetaNetX MNXR193261
